# MalR regulon

Organism: Lactobacillus fermentum IFO 3956
Source: RegPrecise 3
Regulator type: Transcription factor
Regulation mode: repressor
Size: 3 genes in 1 operons
Method: comparative genomics reconstruction; positions are relative to the first gene's start codon

Regulated operons:
Operon malT-mapA-pgmB
  Site: TTGTGCAAACGGTTGCACAA at -122 (score 6.6)
  malT (LAF_0024): Predicted maltose/maltodextrin permease
  mapA (LAF_0025): Maltose phosphorylase (EC 2.4.1.8) / Trehalose phosphorylase (EC 2.4.1.64)
  pgmB (LAF_0026): Beta-phosphoglucomutase (EC 5.4.2.6)

Biological process: Maltose utilization; Maltodextrin utilization
Effector: Maltose
Regulator family: LacI
Regulator locus tag: LAF_0023
Regulog: MalR - Lactobacillaceae
